Possible Homo sapiens genes, matched automatically to the figure's text: ADRA1D, ADRA2A, ADRA1A, ADRA2C, ADRA1B, ADRA2B

Caption: Hypothetical regulatory model for flagellar synthesis in Pseudomonas fluorescens F113. In this updated model, the transcriptional regulator AmrZ positively controls the expression of the gene encoding the transmembrane DGC AdrA. This DGC responds to unknown environmental signals and synthesizes the c-di-GMP that, when bound to SadB, is involved in the repression of the flagellar apparatus synthesis. SadB dimers bound to c-di-GMP activates the expression of the gene encoding the sigma factor AlgU, required for the expression of the gene encoding the global regulator AmrZ. From this point, the hub AmrZ/FleQ by means of a mutual transcriptional repression controls the expression of the flagellar biosynthesis genes. The Gac branch of the signaling pathway remains as described earlier.
Paper: The diguanylate cyclase AdrA regulates flagellar biosynthesis in Pseudomonas fluorescens F113 through SadB. Candela Muriel, et al. Sci Rep. 2019;9:8096. PMC6543031, F5
Pathway figure: Hypothetical regulatory model for flagellar synthesis in Pseudomonas fluorescens F113
